Dicumarol
organism not stated, Comparative Toxicogenomics Database, MeSH D001728

Dicumarol results in decreased activity of protein:
- NQO1 (PMID 14634213)

Interactions in context:
- Dicumarol binds to and results in increased activity of GPR35 protein (PMID 21950657)
- hydroquinone inhibits the reaction [Dicumarol results in decreased activity of MAPK10 protein] (PMID 10531305)
- [Dicumarol results in decreased activity of NQO1 protein] which affects the activity of hydroquinone (PMID 2113030)
- [Dicumarol results in decreased activity of NQO1 protein] which results in decreased activity of 3-nitrobenzanthrone (PMID 20545351)
- [Dicumarol results in decreased activity of NQO1 protein] which results in decreased reduction of aristolochic acid I (PMID 21613233)
- [Dicumarol results in decreased activity of NQO1 protein] which results in increased abundance of Superoxides (PMID 15240547)
